A lipid-related gene of Rattus norvegicus (LIPID MAPS Proteome Database).

Similarity: Belongs to the aldehyde dehydrogenase family. {ECO:0000256 RuleBase:RU003345}.
GO function: retinal dehydrogenase activity (IEA)
GO process: 9-cis-retinoic acid biosynthetic process (IEA); retinal metabolic process (IEA)
GO component: extracellular vesicular exosome (IEA); intracellular (IEA)
Domains: Aldehyde dehydrogenase N-terminal domain; Aldehyde dehydrogenase domain; Aldehyde dehydrogenase, C-terminal; Aldehyde dehydrogenase, cysteine active site; Aldehyde dehydrogenase, glutamic acid active site; Aldehyde/histidinol dehydrogenase

Name of this entry: Aldh8a1, aldehyde dehydrogenase 8 family, member A1 (Rattus norvegicus).